Reaction: 3-cyano-L-alanine (MNXM1105116) = L-aspartate (MNXM1364497) + NH4(+) (MNXM729302)
Not balanced or not checked.
Compounds:
- 3-cyano-L-alanine (MNXM1105116; chebi:77860), C4H6N2O2, charge 0, SMILES N#CC[C@H]([NH3+])C(=O)[O-]
- L-aspartate (MNXM1364497; chebi:29991), C4H6NO4, charge -1, SMILES [NH3+][C@@H](CC(=O)[O-])C(=O)[O-]
- NH4(+) (MNXM729302; chebi:28938), H4N, charge 1, SMILES [H][N+]([H])([H])[H]

The same reaction in each source database:
- ModelSEED: L-3-Cyanoalanine = NH3 + L-Aspartate

Names: 3.5.5.4-RXN; reac_112; cyanoalanine nitrilase
EC numbers: 3.5.5.4 (cyanoalanine nitrilase)
Source identifiers: ModelSEED rxn30587
MetaNetX MNXR179290
